MNXR155648: Diacylglycerol kinase(16:0/18:2(9Z,12Z))

Reaction: 1,2-Diacyl-sn-glycerol(16:0/18:2(9Z,12Z)) + ATP = 1-hexadecanoyl-2-9,12-octadecadienoyl-sn-glycerol-3-phosphate + ADP
Not balanced or not checked.
Compounds:
- 1,2-Diacyl-sn-glycerol(16:0/18:2(9Z,12Z)) (MNXM1091513; biggM:12dgr160182n6)
- ATP (MNXM3; chebi:30616), C10H12N5O13P3, charge -4, SMILES NC1=NC=NC2=C1N=CN2[C@@H]1O[C@H](COP(=O)([O-])OP(=O)([O-])OP(=O)([O-])[O-])[C@@H](O)[C@H]1O
- 1-hexadecanoyl-2-9,12-octadecadienoyl-sn-glycerol-3-phosphate (MNXM1093527; biggM:pa160182n6)
- ADP (MNXM40333; chebi:456216), C10H12N5O10P2, charge -3, SMILES NC1=NC=NC2=C1N=CN2[C@@H]1O[C@H](COP(=O)([O-])OP(=O)([O-])[O-])[C@@H](O)[C@H]1O

The same reaction in each source database:
- BiGG DAGK_PALM_LNA_c (Diacylglycerol kinase(16:0/18:2(9Z,12Z))): ADP C10H12N5O10P2 + H+ + 1-hexadecanoyl-2-9,12-octadecadienoyl-sn-glycerol-3-phosphate = ATP C10H12N5O13P3 + 1,2-Diacyl-sn-glycerol(16:0/18:2(9Z,12Z))
